Smim14 (MGI:MGI:1915802)
Organism: Mus musculus
Type: Gene Ontology causal activity model

Annotated activities:
- Smim14 acts causally upstream of or within blastocyst hatching [PMID 27869233]
- Smim14 has no recorded molecular function [GO_REF:0000015]